Hydrogenase-1 small chain (hyaA, b0972, UniProt P69739); also called HYD1, Membrane-bound hydrogenase 1 small subunit, NiFe hydrogenase

Organism: Escherichia coli K-12 MG1655
EC: 1.12.99.6
Location: Cell inner membrane; Single-pass type I membrane protein; Periplasmic side
General function: Involved in NADH dehydrogenase (ubiquinone) activity
Specific function: This is one of three E.coli hydrogenases synthesized in response to different physiological conditions. HYD1 is believed to have a role in hydrogen cycling during fermentative growth

Reactions:
2,4-Diamino-6-nitrotoluene <=> 2,4-Diamino-6-hydroxylaminotoluene
Hydrogen (gas) + Acceptor <=> Reduced acceptor
Hydrogen ion + Electron + 2 Hydrogen ion + menaquinone-8 => Menaquinol 8 + Hydrogen ion
2 Hydrogen ion + Hydrogen (gas) + Menaquinone 8 => Menaquinol 8 + 2 Hydrogen ion

Pathways:
Microbial metabolism in diverse environments (ec01120); Trinitrotoluene degradation (ec00633)

Metabolites:
2-Demethylmenaquinol 8; 2-Demethylmenaquinone 8; Hydrogen (gas); Hydrogen ion; Menaquinol 8; Ubiquinol-8; Ubiquinone-8

Gene Ontology:
Component: ferredoxin hydrogenase complex; macromolecular complex; protein complex
Function: 4 iron, 4 sulfur cluster binding; binding; catalytic activity; cofactor binding; ferredoxin hydrogenase activity; iron-sulfur cluster binding; metal cluster binding; NADH dehydrogenase (quinone) activity; NADH dehydrogenase (ubiquinone) activity; NADH dehydrogenase activity; oxidoreductase activity; oxidoreductase activity, acting on hydrogen as donor; oxidoreductase activity, acting on hydrogen as donor, iron-sulfur protein as acceptor; oxidoreductase activity, acting on NADH or NADPH; quinone binding
Process: metabolic process; oxidation reduction

References:
PMID 9278503, PMID 15919996, PMID 16738553, PMID 2180913, PMID 8905232, PMID 17218314